A drug group

The drug group described above: Isoaminile
KEGG drug group DG01083

Members
  D08088  Isoaminile (INN)
  D01490  Isoaminile citrate (JAN)

Comment
  ATC code: R05DB04
